21-O-acetyl-isomeliandiol + A = (21S)-21-acetoxyl-apo-melianone + AH2
Rhea reaction RHEA:80307

Participants:
- 21-O-acetyl-isomeliandiol: CHEBI:231455; formula C32H50O6, charge 0; SMILES CC(=O)O[C@@H]1O[C@@H]([C@@H]2OC2(C)C)C[C@H]1[C@@H]1CC=C2[C@]3(C)[C@H](O)C[C@H]4C(C)(C)[C@@H](O)CC[C@]4(C)[C@H]3CC[C@]21C
- A [hydrogen acceptor]: CHEBI:13193; formula R, charge 0; SMILES *
- (21S)-21-acetoxyl-apo-melianone [(21S)-21-acetyl-apo-melianone]: CHEBI:231456; formula C32H48O6, charge 0; SMILES CC(=O)O[C@@H]1O[C@@H]([C@@H]2OC2(C)C)C[C@H]1[C@@H]1CC=C2[C@]3(C)[C@H](O)C[C@H]4C(C)(C)C(=O)CC[C@]4(C)[C@H]3CC[C@]21C
- AH2 [hydrogen donor]: CHEBI:17499; formula H2R, charge 0; SMILES [H]*[H]
Reaction SMILES (left to right): [H][C@]12CC[C@]3(C)C(=CC[C@@]3([H])[C@@H]3C[C@H]([C@@H]4OC4(C)C)O[C@H]3OC(C)=O)[C@]1(C)[C@H](O)C[C@@]1([H])C(C)(C)[C@@H](O)CC[C@]21C.*>>[H][C@]12CC[C@]3(C)C(=CC[C@@]3([H])[C@@H]3C[C@H]([C@@H]4OC4(C)C)O[C@H]3OC(C)=O)[C@]1(C)[C@H](O)C[C@@]1([H])C(C)(C)C(=O)CC[C@]21C.[H]*[H]
Status: approved, chemically balanced.

Enzymes curated in Swiss-Prot (2 proteins, 2 organisms):
- Citrus sinensis (Sweet orange) (Citrus aurantium var. sinensis): SDR, (21S)-21-acetoxyl-apo-melianone synthase SDR (A0A067FT93; physiological direction left-to-right; experimental; PMID:36701471)
- Melia azedarach (Chinaberry tree): SDR, (21S)-21-acetoxyl-apo-melianone synthase SDR (P0DXH3; physiological direction left-to-right; experimental; PMID:36701471)

Literature: PMID:36701471
